GntR family transcriptional regulator, transcriptional regulator of bglA
KEGG ortholog K03489
Symbol: yydK

[Functional classification]
- KEGG Orthology (KO) > Brite Hierarchies > Protein families: genetic information processing > Transcription factors
- Transcription factors > Prokaryotic type > Helix-turn-helix > GntR family

[Genes in model organisms]
- Bacillus subtilis subsp. subtilis 168: yydK

[Cross-references]
- COG: COG2188

[References]
- Kasahara Y et al. Sequence analysis of the 36-kb region between gntZ and trnY genes of Bacillus subtilis genome. DNA Res 4:155-9 (1997) PMID:9205843
